phytoene desaturase (3,4-didehydrolycopene-forming)
EC 1.3.99.30
Class: Oxidoreductases > Acting on the CH-CH group of donors > With unknown physiological acceptors
Systematic name: 15-cis-phytoene:acceptor oxidoreductase (3,4-didehydrolycopene-forming)
Also called: 5-step phytoene desaturase; five-step phytoene desaturase; phytoene desaturase (ambiguous); Al-1

Reaction
15-cis-phytoene + 5 acceptor = all-trans-3,4-didehydrolycopene + 5 reduced acceptor (overall reaction)
(1a) 15-cis-phytoene + acceptor = all-trans-phytofluene + reduced acceptor
(1b) all-trans-phytofluene + acceptor = all-trans-zeta-carotene + reduced acceptor
(1c) all-trans-zeta-carotene + acceptor = all-trans-neurosporene + reduced acceptor
(1d) all-trans-neurosporene + acceptor = all-trans-lycopene + reduced acceptor
(1e) all-trans-lycopene + acceptor = all-trans-3,4-didehydrolycopene + reduced acceptor

Reactions in KEGG
all-trans-Phytofluene + Acceptor <=> all-trans-zeta-Carotene + Reduced acceptor (R04787)
all-trans-zeta-Carotene + Reduced acceptor + Oxygen <=> all-trans-Neurosporene + 2 H2O + Acceptor (R04798)
all-trans-Neurosporene + Reduced acceptor + Oxygen <=> Lycopene + Acceptor + 2 H2O (R04800)
15-cis-Phytoene + Acceptor <=> all-trans-Phytofluene + Reduced acceptor (R09692)
15-cis-Phytoene + 5 Acceptor <=> 3,4-Dehydrolycopene + 5 Reduced acceptor (R09703)
Lycopene + Reduced acceptor + Oxygen <=> 3,4-Dehydrolycopene + Acceptor + H2O (R07518)

Substrates
15-cis-phytoene; acceptor; all-trans-phytofluene; all-trans-zeta-carotene; all-trans-neurosporene; all-trans-lycopene

Products
all-trans-3,4-didehydrolycopene; reduced acceptor; all-trans-phytofluene; all-trans-zeta-carotene; all-trans-neurosporene; all-trans-lycopene

Pathways
Carotenoid biosynthesis (map00906)
Metabolic pathways (map01100)
Biosynthesis of secondary metabolites (map01110)

Comment
This enzyme is involved in carotenoid biosynthesis and catalyses up to five desaturation steps (cf. EC 1.3.99.28 [phytoene desaturase (neurosporene-forming)], EC 1.3.99.29 [phytoene desaturase (zeta-carotene-forming)] and EC 1.3.99.31 [phytoene desaturase (lycopene-forming)]).

Orthologs
phytoene desaturase (3,4-didehydrolycopene-forming) (AL1, K15745)

History
EC 1.3.99.30 created 2011

References
Hausmann A and Sandmann G. A single five-step desaturase is involved in the carotenoid biosynthesis pathway to beta-carotene and torulene in Neurospora crassa. Fungal Genet Biol 30:147-53 (2000) PMID:11017770
Estrada AF et al. Novel apocarotenoid intermediates in Neurospora crassa mutants imply a new biosynthetic reaction sequence leading to neurosporaxanthin formation. Fungal Genet Biol 45:1497-505 (2008) PMID:18812228
